Organism: Saccharomyces cerevisiae S288C
Source: YHTP2008, clusters from affinity purification and mass spectrometry

Subunits:
- RAD1
- RAD10
- YAL027W

Related known complex: NEF1 complex

Complex: High-throughput cluster 144